A human disease entry

Genes
* (IVF1) SCN5A (sodium voltage-gated channel alpha subunit 5)
* (IVF2) DPP6 (dipeptidyl peptidase like 6)

Pathways
* Adrenergic signaling in cardiomyocytes (hsa04261)

The disease described above: Familial idiopathic ventricular fibrillation
KEGG disease H00730
Category: Cardiovascular disease

Idiopathic ventricular fibrillation (IVF) is a syndrome that causes sudden cardiac death in individuals with an apparently normal heart. It has been found that a novel SCN5A missense mutation causes the disease. Recently, IVF linked to the DPP6 gene has been reported.

Classification
* Human diseases in ICD-11 classification > 11 Diseases of the circulatory system > Cardiac arrhythmia > BC65  Cardiac arrhythmia associated with genetic disorder

Comment
* Brugada syndrome [DS:H00728]

Cross-references
* ICD-11: BC65.4
* MeSH: C567851 C567841
* OMIM: 603829 612956

References
* Akai J et al. A novel SCN5A mutation associated with idiopathic ventricular fibrillation without typical ECG findings of Brugada syndrome. FEBS Lett 479:29-34 (2000) PMID:10940383 [SCN5A]
* Postema PG et al. Founder mutations in the Netherlands: familial idiopathic ventricular fibrillation and DPP6. Neth Heart J 19:290-6 (2011) PMID:21512816 [DPP6]
